One subsystem of iCHOv1_DG44, a genome-scale metabolic model of Cricetulus griseus: 6 reactions and 7 genes.
The model file names no subsystems; reactions are grouped by the subsystem or pathway that their identifiers have in BiGG, VMH, KEGG or MetaCyc, so a group may be only a fragment of its pathway.

1. Beta-Aminopropion aldehyde NAD+ oxidoreductase
   Beta-Aminopropion aldehyde + H2O + NAD+ => Beta-Alanine + 2 H+ + NADH  (cytosol)
   Genes: LOC100757658 or Aldh7a1 or Aldh9a1 or Aldh1b1
   MetaNetX MNXR95891

2. L-Histidine:beta-alanine ligase (AMP-forming) Alanine and aspartate metabolism / Histidine metabolism / beta-Alanine metabolism EC:6.3.2.11
   Beta-Alanine + ATP + L-Histidine => AMP + L-Carnosine + H+ + Diphosphate  (cytosol)
   MetaNetX MNXR105319

3. Nalpha-(beta-alanyl)-L-histidine hydrolase IR
   L-Carnosine + H2O => Beta-Alanine + L-Histidine  (cytosol)
   Genes: Cndp2 or Cndp1
   MetaNetX MNXR100638

4. 3-Hydroxypropionyl-CoA hydro-lyase, mitochondria, EC 4.2.1.17, 4.2.1.116
   H2O + Propenoyl-CoA => 3-Hydroxypropionyl-CoA  (mitochondria)
   Rhea 26519, 26521; KEGG R03045; MetaNetX MNXR100691

5. Alpha-Aminobutyryl histidine hydrolase Urea cycle and metabolism of amino groups EC:3.4.13.3, EC 3.4.13.18, 3.4.13.20
   Homocarnosine + H2O => 4-Aminobutanoate + L-Histidine  (cytosol)
   Genes: Cndp1
   KEGG R01992; MetaNetX MNXR95133

6. Spermidine:(acceptor) oxidoreductase
   H2O + O2 + Spermidine => 1 3 Diaminopropane + 4-Aminobutanal + Hydrogen peroxide  (cytosol)
   Genes: Smox
   MetaNetX MNXR104481

Genes: LOC100757658, Aldh7a1, Aldh9a1, Aldh1b1, Cndp2, Cndp1, Smox

Subsystem: beta-Alanine metabolism